Nos3 (MGI:MGI:97362)
GO-CAM causal activity model. Organism: Mus musculus.

Annotated activities:
- Nos3 acts causally upstream of or within lipopolysaccharide-mediated signaling pathway [PMID 15647265]
- Nos3 acts causally upstream of or within negative regulation of potassium ion transport [PMID 12074580]
- Nos3 acts causally upstream of or within regulation of the force of heart contraction by chemical signal [PMID 18951881]
- Nos3 acts causally upstream of or within in utero embryonic development [PMID 11732991]
- Nos3 acts causally upstream of or within regulation of sodium ion transport [PMID 12074580]
- Nos3 acts causally upstream of or within nitric oxide biosynthetic process [PMID 15647265]
- Nos3 acts causally upstream of or within angiogenesis [PMID 15016731]
- Nos3 acts causally upstream of or within lung development [PMID 15016731]
- Nos3 acts causally upstream of or within negative regulation of hydrolase activity [PMID 12074580]
- Nos3 acts causally upstream of or within negative regulation of calcium ion transport [PMID 12074580]
- Nos3 acts causally upstream of or within ovulation from ovarian follicle [PMID 11779605]
- Nos3 acts causally upstream of or within negative regulation of smooth muscle cell proliferation (occurs in cardiac muscle tissue; occurs in cardiac muscle cell) [PMID 20554900]
- Nos3 has nitric-oxide synthase activity [PMID 15647265]
Other statements:
- Nos3 (located in cytoplasm (part of oocyte)) [PMID 11732991]
- Nos3 (located in nucleus) [PMID 11732991]